Pathway: isopentenyl diphosphate biosynthesis via DXP pathway
Organism: Thermobifida fusca (strain YX)

Class: Isoprenoid biosynthesis

Sub-pathway: isopentenyl diphosphate from 1-deoxy-D-xylulose 5-phosphate
Step 2 of 6: 2-C-methyl-D-erythritol 4-phosphate cytidylyltransferase, gene ispD (Tfu_2539), UniProt Q47LV0, EC 2.7.7.60
  2-C-methyl-D-erythritol 4-phosphate + CTP + H(+) = 4-CDP-2-C-methyl-D-erythritol + diphosphate [RHEA:13429]
  Evidence for the pathway: by sequence model
Step 3 of 6: 4-diphosphocytidyl-2-C-methyl-D-erythritol kinase, gene ispE (Tfu_0407), UniProt Q47SX2, EC 2.7.1.148
  4-CDP-2-C-methyl-D-erythritol + ATP = 4-CDP-2-C-methyl-D-erythritol 2-phosphate + ADP + H(+) [RHEA:18437]
  Evidence for the pathway: by sequence model
Step 4 of 6: 2-C-methyl-D-erythritol 2,4-cyclodiphosphate synthase, gene ispF (Tfu_2906), UniProt Q47KT3, EC 4.6.1.12
  4-CDP-2-C-methyl-D-erythritol 2-phosphate = 2-C-methyl-D-erythritol 2,4-cyclic diphosphate + CMP [RHEA:23864]
  Cofactors: a divalent metal cation
  Evidence for the pathway: by sequence model
Step 5 of 6: 4-hydroxy-3-methylbut-2-en-1-yl diphosphate synthase (flavodoxin), gene ispG (Tfu_0749), UniProt Q47RY0, EC 1.17.7.3
  (2E)-4-hydroxy-3-methylbut-2-enyl diphosphate + oxidized [flavodoxin] + H2O + 2 H(+) = 2-C-methyl-D-erythritol 2,4-cyclic diphosphate + reduced [flavodoxin] [RHEA:43604]
  Cofactors: [4Fe-4S] cluster
  Evidence for the pathway: by sequence model
